Organism: Homo sapiens
Source: Ramilowski location, location

Members (76):
1. AHCY, ANXA11, ANXA2, ANXA6, ATP1A1, ATP1B3, ATP6V0A1, ATP6V1B2, ATP6V1G2, BSG, CALU, CANX, CAPG, CCT4, CLTC, CNP, CTSB, CTSD, DNAJC5, ERP29, FASN, FLOT1, GANAB, GGH, GNA13, GPNMB, HSP90AA1, HSP90AB1, HSP90B1, HSPA5, HSPA8, ITGB1, MLANA, MMP14, MYH11, NAP1L1, NCSTN, P4HB, PDCD6IP, PDIA3, PDIA4, PDIA6, PMEL, PPIB, PRDX1, RAB27A, RAB2A, RAB35, RAB38, RAB5A
2. RAB5B, RAB5C, RAB7A, RAC1, RAN, RPN1, SDCBP, SEC22B, SERPINF1, SLC1A4, SLC1A5, SLC24A5, SLC2A1, SLC3A2, SND1, STOM, SYNGR1, SYPL1, TFRC, TMED10, TMEM33, TPP1, TRPV2, YWHAB, YWHAE, YWHAZ

Category: melanosome